MIR3196 (Homo sapiens): relations recorded in Comparative Toxicogenomics Database

MIR3196 is affected by Aflatoxin B2 alpha [PMID 30157460]; sodium arsenite [PMID 29207610].